Possible Homo sapiens genes, matched automatically to the figure's text: MTOR, RHEB, TSC2, IRS1, RAC1, BCR, CD19, APIP, RBL2, CD37, PTEN, BAD, PI3, MDM2

Caption: PI3K-AKT signaling KEGG pathway in adipose tissue. Green shade denotes down-regulation while red/yellow tones denote up-regulation of genes in SCE cows. The genes enclosed in a colored box were not present on the microarray platform but were analyzed by qPCR.
Paper: Postpartal Subclinical Endometritis Alters Transcriptome Profiles in Liver and Adipose Tissue of Dairy Cows. Haji Akbar, et al. Bioinform Biol Insights. 2014;8:45-63. PMC3934763, Figure 8
Pathway figure: PI3K-AKT signaling KEGG pathway in adipose tissue
